MT-ND1 (Homo sapiens): relations recorded in Comparative Toxicogenomics Database
Pathway Commons computed the links between genes from records about chemicals. Many just mean that two genes share a chemical or a treatment in the cited papers.

MT-ND1 has its expression controlled by BMAL1 [PMID 29061316, 30316844]; HMGA2 [PMID 34481905]; MAOA [PMID 35202708].
MT-ND1 has its state changed by SLC19A3 [PMID 9452319, 26528626]; SLC22A1 [PMID 9260930, 9452319, 11388889, 12110607, 16141367, 16142924 and 6 more]; SLC22A2 [PMID 9260930, 9452319, 12110607, 16141367, 17220237, 19740083 and 3 more]; SLC22A23 [PMID 9452319, 28597291]; SLC22A3 [PMID 9452319, 9830022, 10966924, 12110607, 12411423, 16141367 and 4 more]; SLC29A4 [PMID 9452319, 20858707]; SLC47A1 [PMID 9452319, 22419765]; SLC47A2 [PMID 9452319, 22419765]; SLC6A2 [PMID 9452319, 24841869, 29908239]; SLC6A3 [PMID 9452319, 17250655, 24841869, 29908239]; SNCA [PMID 9452319, 19032594].
MT-ND1 is affected by (+)-epicatechin-3-O-gallate [PMID 29061316]; (-)-epigallocatechin 3-gallate [PMID 29061316]; 2-deoxy-D-glucose [PMID 34481905]; 3-methyladenine [PMID 34481905]; 4-phenylbutyric acid [PMID 36473502]; CCCP [PMID 34481905]; N-methyl-4-phenylpyridinium [PMID 9452319, 9914521, 24810058, 36858342]; Resveratrol [PMID 24365713]; aflatoxin B1 [PMID 21641981]; atrazine [PMID 22378314, 27114639]; bisphenol A [PMID 31387175, 33670352, 35041872]; cadmium atom [PMID 34481905]; chloramphenicol [PMID 22712077]; clorgyline [PMID 35202708]; doxorubicin [PMID 29803840, 30557669]; enniatin [PMID 30227181, 36016515]; ethidium [PMID 22712077]; gallic acid [PMID 29061316]; gallocatechin [PMID 29061316]; hydrogen peroxide [PMID 29061316, 30316844, 35202708]; methcathinone [PMID 22303338]; paracetamol [PMID 31059760]; paraquat [PMID 34097952]; polyphenol [PMID 30316844]; potassium dichromate [PMID 36473502].
MT-ND1 is affected by rotenone [PMID 29955902]; sarpogrelate [PMID 35202708]; sulforaphane [PMID 27993529]; tetrachloromethane [PMID 35202708]; thapsigargin [PMID 22378314]; tunicamycin [PMID 22378314, 36473502]; valproic acid [PMID 29501571]; zidovudine [PMID 16894629].